Regulon: NtrC regulon
Organism: Shewanella sp MR-7
Source: RegPrecise 3
Regulator type: Transcription factor
Regulation mode: activator
Size: 7 genes in 4 operons
Method: comparative genomics reconstruction; positions are relative to the first gene's start codon
Biological process: Nitrogen assimilation
Effector: Phosphorylated NtrB, signal histidine kinase
Regulator family: Fis
Regulator locus tag: Shewmr7_3764
Regulog: NtrC - Shewanellaceae

Regulated operons:
- glnB-amtB. Site: TGCACAAGTCTGGTGCA at -143 (score 5.2). Genes: glnB (Shewmr7_0591): nitrogen regulatory protein P-II 1; amtB (Shewmr7_0592): ammonium transporter.
- ntrB-ntrC. Sites: TGCACCAAATCGGTGCA at -52 (score 6); TGCAACATAATGGTGCA at -39 (score 5.5). Genes: ntrB (Shewmr7_3763): nitrogen regulation protein; ntrC (Shewmr7_3764): nitrogen regulation protein NR(I).
- glnK2-amtB2. Site: CGCACCAAATCGGGGCG at -169 (score 5). Genes: glnK2 (Shewmr7_0808): nitrogen regulatory protein P-II; amtB2 (Shewmr7_0807): ammonium transporter.
- glnA. Site: AGCACCAACATGGTGCA at -183 (score 5.6). Genes: glnA (Shewmr7_3719): glutamine synthetase, type I.
